Organism: Acidovorax ebreus (strain TPSY) (Diaphorobacter sp. (strain TPSY))

Sub-pathway: L-leucine from 3-methyl-2-oxobutanoate
Step 1 of 4: 2-isopropylmalate synthase, gene leuA (Dtpsy_1948), UniProt B9MA32, EC 2.3.3.13
  3-methyl-2-oxobutanoate + acetyl-CoA + H2O = (2S)-2-isopropylmalate + CoA + H(+) [RHEA:21524]
  Cofactors: Mn(2+)
  Location: Cytoplasm
  Function: Catalyzes the condensation of the acetyl group of acetyl-CoA with 3-methyl-2-oxobutanoate (2-ketoisovalerate) to form 3-carboxy-3-hydroxy-4-methylpentanoate (2-isopropylmalate).
  Evidence for the pathway: by sequence model
Step 2 of 4: 3-isopropylmalate dehydratase large subunit, gene leuC (Dtpsy_2582), UniProt B9MDK8, EC 4.2.1.33
  (2R,3S)-3-isopropylmalate = (2S)-2-isopropylmalate [RHEA:32287]
  Cofactors: [4Fe-4S] cluster
  Function: Catalyzes the isomerization between 2-isopropylmalate and 3-isopropylmalate, via the formation of 2-isopropylmaleate.
  Evidence for the pathway: by sequence model
Step 2 of 4: 3-isopropylmalate dehydratase small subunit, gene leuD (Dtpsy_2585), UniProt B9MDL1, EC 4.2.1.33
  (2R,3S)-3-isopropylmalate = (2S)-2-isopropylmalate [RHEA:32287]
  Function: Catalyzes the isomerization between 2-isopropylmalate and 3-isopropylmalate, via the formation of 2-isopropylmaleate.
  Evidence for the pathway: by sequence model

Pathway: L-leucine biosynthesis (amino-acid biosynthesis) in Acidovorax ebreus (strain TPSY) (Diaphorobacter sp. (strain TPSY)).
